GOLGA7B-DT (Homo sapiens): relations recorded in Comparative Toxicogenomics Database

GOLGA7B-DT is affected by acrylamide [PMID 32763439]; benzo[a]pyrene [PMID 30157460]; triclosan [PMID 30510588].